Regulon: T-box(Ile) regulon
Species: Streptococcus gallolyticus UCN34
Database: RegPrecise 3
Biological process: Amino acid metabolism
Effector: Ile-tRNA
Regulator family: RF00230
Regulog: T-box(Ile) - Streptococcaceae
Regulator type: RNA regulatory element
Size: 1 genes in 1 operons
Method: comparative genomics reconstruction; positions are relative to the first gene's start codon

Regulated operons:
- ileS. Element: GAATAAGAAAAACAC... at -316 (score 80.4). Genes: ileS (GALLO_0609): Isoleucyl-tRNA synthetase (EC 6.1.1.5).
